Subcellular compartmentation of TIA biosynthesis and inter- or intra-cellular transport of TIAs in Catharanthus roseus
Transcriptional Regulation and Transport of Terpenoid Indole Alkaloid in Catharanthus roseus: Exploration of New Research Directions. Jiaqi Liu, et al. Int J Mol Sci. 2017 Jan;18(1):53. PMC5297688, F4

Subcellular compartmentation of TIA biosynthesis and inter- or intra-cellular transport of TIAs in Catharanthus roseus. TIA biosynthetic pathway in aerial organs of C. roseus occurs in four cell types: internal phloem-associated parenchyma (IPAP), epidermal cells, laticifers and idioblasts. An ATP-binding cassette transporters TPT2 can transport catharanthine from epidermal cells to deposit on cuticle. The transporters transport TIA intermediates between these cells, such as desacetoxyvindoline from epidermal cells to laticifers and idioblasts for vindoline biosynthesis and loganic acid communicates between the epidermal cells and IPAP cells, remain unknown, as indicated by question marks. In each type of cells, primarily, the epidermal cells, the vacuole, the chloroplast and possibly, the nucleus, are involved in the TIA biosynthesis. However, transporters or transport mechanisms for cross-membrane communication of these intermediates are largely unknown. How do two important precursors secolognain and tryptamine are transported into the vacuole for their condensation into strictosidine by vacuole-localized STR? Are they transported by MATE transporters? What is it necessary for SGD localization in the nucleus, as reported, since aglycon is still need to be transported out of the nucleus? How the product of T3O/T3R is transported into the chloroplast for methylation by the granule-localized NMT? All these questions need to be answered to give a clear scenario of intermediate transport or trafficking during the TIA biosynthesis. Abbreviations are: SGD, strictosidine β-d-glucosidase; STR, strictosidine synthase; TDC, tryptophan decarboxylase; DXS, 1-deoxy-d-xylulose 5-phosphate synthase; DXR, 1-deoxy-d-xylulose 5-phosphate reductoisomerase; MCT, MEP cytidyltransferase; CMK, 4-(cytidine 5’-diphospho)-2-C-methyl-d-erythritol kinase; MECS, 2-C-methylerythritol 2,4-cyclodiphosphate synthase; HDS, hydroxymethylbutenyl 4-diphosphate synthase; HDR, hydroxymethylbutenyl 4-diphosphate reductase; IDI, IPP isomerase; GPPS, geranyldiphosphate synthase; GES, geraniol synthase; G10H, geraniol 10-hydroxylase; 10HGO, 10-hydroxygeraniol dehydrogenase; IDS, iridoid synthase; 7DLS, 7-deoxyloganetic acid synthase; DLGT, 7-deoxyloganetic acid glucosyltransferase; DL7H, 7-deoxyloganic acid 7-hydroxylase; LAMT, loganic acid methyltransferase; SLS, secologanin synthase; T16H2, tabersonine 16-hydroxylase 2; 16OMT, 16-hydroxytabersonine-16-O-methyltransferase; T3O, tabersonine 3-oxygenase; T3R, tabersonine 3-reductase; NMT, N-methyltransferase; D4H, desacetoxyvindoline 4-hydroxylase; DAT, acetyl CoA: deacetylvindoline 4-O-acetyltransferase.
